Relations of Homo sapiens ARL2BP in Comparative Toxicogenomics Database, through Pathway Commons
This database curates links between chemicals and genes. Its gene-to-gene pairs are inferred by rule, often only because both genes are linked to the same chemical, so the cited papers may not show a direct effect.

ARL2BP has its expression controlled by INS [PMID 28628672].
ARL2BP is affected by 3-isobutyl-1-methyl-7H-xanthine [PMID 28628672]; CGP 52608 [PMID 28238834]; benzo[a]pyrene diol epoxide I [PMID 19150397]; bisphenol F [PMID 28628672]; calcitriol [PMID 16002434]; cisplatin [PMID 27594783]; copper(II) sulfate [PMID 19549813]; dexamethasone [PMID 28628672]; disodium selenite [PMID 18175754]; indometacin [PMID 28628672]; ivermectin [PMID 32959892]; methylarsonous acid [PMID 24625837]; paracetamol [PMID 25704631]; silicon dioxide [PMID 25351596]; valproic acid [PMID 23179753, 25979313, 29154799].
ARL2BP is in a complex with RORA.